Transcriptomic analysis of the phenylpropanoid and lignin biosynthesis pathways under salt stress in Brassica napus is presented
Multilayered Transcriptional Regulation Underlying Salt Tolerance in Rapeseed (Brassica napus L.) Revealed by Integrated Physiological and Transcriptomic Analyses. Sana Basharat, et al. Biology (Basel). 2026 Mar;15(5). PMC12984614, F7

Transcriptomic analysis of the phenylpropanoid and lignin biosynthesis pathways under salt stress in Brassica napus is presented. The diagram illustrates the metabolic pathway from phenylalanine and tyrosine to major phenylpropanoid derivatives, including monolignols and lignin subunits (H, G, and S lignins), under control (CK) and salt stress conditions. Gene expression changes are depicted as z-score-based heatmaps for each annotated gene, with red indicating upregulation and blue indicating downregulation in response to salt stress treatment. Key enzymes, such as phenylalanine ammonia-lyase (PAL), cinnamate-4-hydroxylase (C4H), 4-coumarate-CoA ligase (4CL), ferulate-5-hydroxylase (F5H), caffeic acid O-methyltransferase (COMT), cinnamoyl-CoA reductase (CCR), cinnamyl alcohol dehydrogenase (CAD), and peroxidase (PER) genes, exhibit substantial upregulation under salt stress. Furthermore, UDP-glucosyltransferase (UGT) genes involved in the glycosylation of phenolic compounds also showed enhanced expression. These transcriptional changes suggest a stress-induced upregulation of lignin biosynthesis and phenolic metabolism, contributing to cell wall reinforcement and mitigating oxidative stress

Candidate Homo sapiens genes, from OCR of the figure and alias matching: COMT, CAD, UST
